ZNF622 (zinc finger protein 622)
Signalling relations curated in SPIKE. Organism: Homo sapiens.

Interacts with: EXOC5 (IP) [PMID 16713569]; MYBL2 (IP) [PMID 16189514]